EC 1.8.2.1: sulfite dehydrogenase (cytochrome) (BRENDA) (part 2 of 2)

Gorzynska, A.K.; Denger, K.; Cook, A.M.; Smits, T.H. Inducible transcription of genes involved in taurine uptake and dissimilation by Silicibacter pomeroyi DSS-3T (2006), Arch. Microbiol., 185, 402-406.
Organisms: Ruegeria pomeroyi
Protein: DSS-3
Substrates and products: present in taurine-grown cells and effectively absent in acetate grown cells, can be anticipated in both sulfite-generating pathways; sulfite + ferricyanide + H2O -> sulfate + ferrocyanide
Cofactors: independent of cytochrome c, assayed with ferricyanide as an electron acceptor
Names used: SOR; sulfite dehydrogenase

Astashkin, A.V.; Klein, E.L.; Ganyushin, D.; Johnson-Winters, K.; Neese, F.; Kappler, U.; Enemark, J.H. Exchangeable oxygens in the vicinity of the molybdenum center of the high-pH form of sulfite oxidase and sulfite dehydrogenase (2009), Phys. Chem. Chem. Phys., 11, 6733-6742.
Organisms: Starkeya novella
Substrates and products: SO32- + H2O + 2 oxidized cytochrome c -> SO42- + 2 reduced cytochrome c + 2 H+
Cofactors: molybdopterin
Variants: Y236F (near Mo center)
Names used: sulfite dehydrogenase

Kalimuthu, P.; Tkac, J.; Kappler, U.; Davis, J.J.; Bernhardt, P.V. Highly sensitive and stable electrochemical sulfite biosensor incorporating a bacterial sulfite dehydrogenase (2010), Anal. Chem., 82, 7374-7379.
Organisms: Starkeya novella
Substrates and products: sulfite + ferricytochrome c + H2O -> sulfate + ferrocytochrome c (SDH exhibits a high affinity for both sulfite and the electron acceptor cytochrome c and the reaction follows a ping-pong mechanism)
Cofactors: cytochrome c; heme
pH optimum: 8 (about pH 8.0)
Cloning: expressed in Rhodobacter capsulatus
Application: food industry (an electrochemical sulfite biosensor with SDH can be applied to the determination of sulfite in beer and wine samples)
Names used: SDH

Johnson-Winters, K.; Nordstrom, A.R.; Emesh, S.; Astashkin, A.V.; Rajapakshe, A.; Berry, R.E.; Tollin, G.; Enemark, J.H. Effects of interdomain tether length and flexibility on the kinetics of intramolecular electron transfer in human sulfite oxidase (2010), Biochemistry, 49, 1290-1296.
Organisms: Homo sapiens
Natural substrates and products: sulfite + ferricytochrome c + H2O -> sulfate + ferrocytochrome c + H+ (ferricytochrome c is the physiological electron acceptor)
Cofactors: heme (contains b-type heme)
Metals and ions: Molybdenum (molybdenum enzyme)
KM: 0.0026 mM for sulfite (tether deletion mutant enzyme DELTAKVATV, in 20 mM Tris acetate, pH 8.0, at 25°C); 0.006 mM for sulfite (mutant enzyme P105A, in 20 mM Tris acetate, pH 8.0, at 25°C); 0.0111 mM for sulfite (wild type enzyme, in 20 mM Tris acetate, pH 8.0, at 25°C); 0.026 mM for sulfite (tether deletion mutant enzyme DELTAKVAT, in 20 mM Tris acetate, pH 8.0, at 25°C); 0.032 mM for sulfite (mutant enzyme P105A/P111A, in 20 mM Tris acetate, pH 8.0, at 25°C); 0.033 mM for sulfite (mutant enzyme P111A, in 20 mM Tris acetate, pH 8.0, at 25°C); 0.042 mM for sulfite (tether deletion mutant enzyme DELTAKVA, in 20 mM Tris acetate, pH 8.0, at 25°C)
kcat: 10.6 s-1 for sulfite (tether deletion mutant enzyme DELTAKVATV, in 20 mM Tris acetate, pH 8.0, at 25°C); 26.9 s-1 for sulfite (wild type enzyme, in 20 mM Tris acetate, pH 8.0, at 25°C); 35 s-1 for sulfite (tether deletion mutant enzyme DELTAKVAT, in 20 mM Tris acetate, pH 8.0, at 25°C); 39 s-1 for sulfite (mutant enzyme P105A, in 20 mM Tris acetate, pH 8.0, at 25°C); 40 s-1 for sulfite (tether deletion mutant enzyme DELTAKVA, in 20 mM Tris acetate, pH 8.0, at 25°C); 46 s-1 for sulfite (mutant enzyme P105A/P111A, in 20 mM Tris acetate, pH 8.0, at 25°C); 50 s-1 for sulfite (mutant enzyme P111A, in 20 mM Tris acetate, pH 8.0, at 25°C)
kcat/KM: 950 mM-1 s-1 for sulfite (tether deletion mutant enzyme DELTAKVA, in 20 mM Tris acetate, pH 8.0, at 25°C); 1400 mM-1 s-1 for sulfite (tether deletion mutant enzyme DELTAKVAT, in 20 mM Tris acetate, pH 8.0, at 25°C); 1500 mM-1 s-1 for sulfite (mutant enzyme P105A/P111A, in 20 mM Tris acetate, pH 8.0, at 25°C); 1500 mM-1 s-1 for sulfite (mutant enzyme P111A, in 20 mM Tris acetate, pH 8.0, at 25°C); 2400 mM-1 s-1 for sulfite (wild type enzyme, in 20 mM Tris acetate, pH 8.0, at 25°C); 4100 mM-1 s-1 for sulfite (tether deletion mutant enzyme DELTAKVATV, in 20 mM Tris acetate, pH 8.0, at 25°C); 6100 mM-1 s-1 for sulfite (mutant enzyme P105A, in 20 mM Tris acetate, pH 8.0, at 25°C)
Localisation: mitochondrion
Variants: P105A (the mutant enzyme shows increased catalytic efficiency compared to the wild type enzyme); P105A/P111A (the mutant enzyme shows about 30% decreased catalytic efficiency compared to the wild type enzyme); P111A (the mutant enzyme shows about 30% decreased catalytic efficiency compared to the wild type enzyme)
Purification: phenyl Sepharose column chromatography and Superdex 200 gel filtration
Names used: sulfate oxidase

Qiu, J.A.; Wilson, H.L.; Pushie, M.J.; Kisker, C.; George, G.N.; Rajagopalan, K.V. The structures of the C185S and C185A mutants of sulfite oxidase reveal rearrangement of the active site (2010), Biochemistry, 49, 3989-4000.
Organisms: Gallus gallus
Protein: SUOX (P07850)
Natural substrates and products: sulfite + ferricytochrome c + H2O -> sulfate + ferrocytochrome c + H+ (ferricytochrome c is the physiological electron acceptor)
Substrates and products: sulfite + ferricyanide + H2O -> sulfate + ferrocyanide + H+
Cofactors: heme; molybdopterin
Source tissue: liver
Variants: C185A (the active site of the mutant is essentially catalytically inactive with ferricyctochrome c or ferricyanide as electron acceptor); C185S (the active site of the mutant is essentially catalytically inactive with ferricyctochrome c or ferricyanide as electron acceptor)
Crystal structure: the C185S variant is crystallized by the hanging drop vapor diffusion method using 15% (v/v) 2-methyl-2,4-pentanediol, 2% PEG 4000 (w/v), and 100 mM sodium acetate (pH 5.0) and in the presence of sulfite using 2% PEG 4000 (w/v), 10% MPD (v/v), 100 mM sodium acetate (pH 5.0) and 0.5 mM sodium sulfite. The C185A variant is crystallized by the sitting drop vapor diffusion method, using 15% (w/v) PEG 4000, 150 mM (NH4)2SO4, and 100 mM MES (pH 6.0)
Cloning: expressed in Escherichia coli TP1000 cells
Purification: phenyl-Sepharose column chromatography and Superdex-200 gel filtration
Names used: sulfate oxidase

Spricigo, R.; Richter, C.; Leimkühler, S.; Gorton, L.; Scheller, F.; Wollenberger, U. Sulfite biosensor based on osmium redox polymer wired sulfite oxidase (2010), Colloids Surf. A Physicochem. Eng. Asp., 354, 314-319.
Organisms: Homo sapiens
Substrates and products: sulfite + ferricytochrome c + H2O -> sulfate + ferrocytochrome c
Cofactors: cytochrome c; heme
pH optimum: 8.5 (the osmium-wired sulfite oxidase shows the same optimum pH (8.5) as in solution with cytochrome c)
Cloning: expressed in Escherichia coli TP1000 cells
Purification: Ni-NTA resin column chromatography
Application: food industry (the enzyme is used in biosensors for sulfite determination in wine samples)
Names used: sulfite oxidase

Hernandez-Marin, E.; Ziegler, T. Theoretical study of the oxidation reaction and electron spin resonance parameters involving sulfite oxidase (2009), Inorg. Chem., 48, 1323-1333.
Organisms: Gallus gallus
Protein: SUOX (P07850)
Substrates and products: sulfite + ferricytochrome c + H2O -> sulfate + ferrocytochrome c
Cofactors: heme
Metals and ions: Molybdenum (the enzyme contains a molybdenum center)
Source tissue: liver
Names used: sulfite oxidase

Bailey, S.; Rapson, T.; Johnson-Winters, K.; Astashkin, A.V.; Enemark, J.H.; Kappler, U. Molecular basis for enzymatic sulfite oxidation: how three conserved active site residues shape enzyme activity (2009), J. Biol. Chem., 284, 2053-2063.
Organisms: Starkeya novella
Protein: sorA (Q9LA16)
Natural substrates and products: sulfite + ferricytochrome c + H2O -> sulfate + ferrocytochrome c + H+
Substrates and products: sulfite + ferricytochrome c + H2O -> sulfate + ferrocytochrome c + H+ (cytochrome c from horse heart)
Cofactors: heme c; molybdenum cofactor ((molybdopterin-S,S)-oxo-molybdenum)
Metals and ions: Molybdenum
KM: 0.000004 mM for sulfite (25°C, 20 mM Tris acetate buffer, pH 6.0, mutant Y236F); 0.000007 mM for sulfite (25°C, 20 mM Tris acetate buffer, pH 6.5, mutant Y236F); 0.0006 mM for sulfite (25°C, 20 mM Tris acetate buffer, pH 6.0, wild-type enzyme); 0.0011 mM for sulfite (25°C, 20 mM Tris acetate buffer, pH 6.5, wild-type enzyme); 0.0037 mM for sulfite (25°C, 20 mM Tris acetate buffer, pH 7.0, wild-type enzyme); 0.0071 mM for sulfite (25°C, 20 mM Tris acetate buffer, pH 7.5, wild-type enzyme); 0.022 mM for sulfite (25°C, 20 mM Tris acetate buffer, pH 8.0, wild-type enzyme); 0.026 mM for sulfite (25°C, 20 mM Tris acetate buffer, pH 7.0, mutant Y236F); 0.042 mM for sulfite (25°C, 20 mM Tris acetate buffer, pH 7.5, mutant Y236F); 0.086 mM for sulfite (25°C, 20 mM Tris acetate buffer, pH 8.5, wild-type enzyme); 0.114 mM for sulfite (25°C, 20 mM Tris acetate buffer, pH 8.0, mutant Y236F); 0.189 mM for sulfite (25°C, 20 mM Tris acetate buffer, pH 7.0, mutant H57A); 0.22 mM for sulfite (25°C, 20 mM Tris acetate buffer, pH 7.5, mutant H57A); 0.27 mM for sulfite (25°C, 20 mM Tris acetate buffer, pH 8.0, mutant H57A); 0.29 mM for sulfite (25°C, 20 mM Tris acetate buffer, pH 6.5, mutant H57A); 0.324 mM for sulfite (25°C, 20 mM Tris acetate buffer, pH 9.0, wild-type enzyme); 0.332 mM for sulfite (25°C, 20 mM Tris acetate buffer, pH 8.5, mutant Y236Fyme); 0.452 mM for sulfite (25°C, 20 mM Tris acetate buffer, pH 8.5, mutant H57A); 0.667 mM for sulfite (25°C, 20 mM Tris acetate buffer, pH 6.0, mutant H57A); 0.812 mM for sulfite (25°C, 20 mM Tris acetate buffer, pH 5.8, mutant R55M); 1.087 mM for sulfite (25°C, 20 mM Tris acetate buffer, pH 6.2, mutant R55M); 1.155 mM for sulfite (25°C, 20 mM Tris acetate buffer, pH 9.0, mutant Y236F); 1.46 mM for sulfite (25°C, 20 mM Tris acetate buffer, pH 9.0, mutant H57A); 1.63 mM for sulfite (25°C, 20 mM Tris acetate buffer, pH 6.6, mutant R55M); 1.66 mM for sulfite (25°C, 20 mM Tris acetate buffer, pH 9.5, wild-type enzyme); 1.95 mM for sulfite (25°C, 20 mM Tris acetate buffer, pH 7.0, mutant R55M); 3.39 mM for sulfite (25°C, 20 mM Tris acetate buffer, pH 10.0, wild-type enzyme); 3.62 mM for sulfite (25°C, 20 mM Tris acetate buffer, pH 7.5, mutant R55M); 4.456 mM for sulfite (25°C, 20 mM Tris acetate buffer, pH 9.5, mutant Y236F); 8.17 mM for sulfite (25°C, 20 mM Tris acetate buffer, pH 7.9, mutant R55M); 12.2 mM for sulfite (25°C, 20 mM Tris acetate buffer, pH 9.5, mutant H57A); 15.49 mM for sulfite (25°C, 20 mM Tris acetate buffer, pH 10.0, mutant Y236F)
kcat: 2-3.7 s-1 for sulfite (25°C, 20 mM Tris acetate buffer, pH 10.0, wild-type enzyme); 36.8 s-1 for sulfite (25°C, 20 mM Tris acetate buffer, pH 6.0, mutant Y236F); 41.6 s-1 for sulfite (25°C, 20 mM Tris acetate buffer, pH 6.5, mutant Y236F); 48.3 s-1 for sulfite (25°C, 20 mM Tris acetate buffer, pH 7.5, mutant Y236F); 51.8 s-1 for sulfite (25°C, 20 mM Tris acetate buffer, pH 7.0, mutant Y236F); 52.7 s-1 for sulfite (25°C, 20 mM Tris acetate buffer, pH 9.5, mutant Y236F); 53.4 s-1 for sulfite (25°C, 20 mM Tris acetate buffer, pH 8.0, mutant Y236F); 58.3 s-1 for sulfite (25°C, 20 mM Tris acetate buffer, pH 8.5, mutant Y236F); 63.5 s-1 for sulfite (25°C, 20 mM Tris acetate buffer, pH 6.0, wild-type enzyme); 64 s-1 for sulfite (25°C, 20 mM Tris acetate buffer, pH 6.2, mutant R55M); 64 s-1 for sulfite (25°C, 20 mM Tris acetate buffer, pH 6.6, mutant R55M); 64 s-1 for sulfite (25°C, 20 mM Tris acetate buffer, pH 9.0, mutant Y236F); 66.3 s-1 for sulfite (25°C, 20 mM Tris acetate buffer, pH 7.0, mutant R55M); 68.3 s-1 for sulfite (25°C, 20 mM Tris acetate buffer, pH 7.5, mutant R55M); 70.5 s-1 for sulfite (25°C, 20 mM Tris acetate buffer, pH 5.8, mutant R55M); 73.4 s-1 for sulfite (25°C, 20 mM Tris acetate buffer, pH 7.9, mutant R55M); 86.2 s-1 for sulfite (25°C, 20 mM Tris acetate buffer, pH 6.5, wild-type enzyme); 88.8 s-1 for sulfite (25°C, 20 mM Tris acetate buffer, pH 10.0, mutant Y236F); 148.4 s-1 for sulfite (25°C, 20 mM Tris acetate buffer, pH 9.5, mutant H57A); 158.8 s-1 for sulfite (25°C, 20 mM Tris acetate buffer, pH 7.0, wild-type enzyme); 192.5 s-1 for sulfite (25°C, 20 mM Tris acetate buffer, pH 9.0, mutant H57A); 214.5 s-1 for sulfite (25°C, 20 mM Tris acetate buffer, pH 7.0, mutant H57A); 214.6 s-1 for sulfite (25°C, 20 mM Tris acetate buffer, pH 8.0, mutant H57A); 220.5 s-1 for sulfite (25°C, 20 mM Tris acetate buffer, pH 7.5, mutant H57A); 222.4 s-1 for sulfite (25°C, 20 mM Tris acetate buffer, pH 8.5, mutant H57A); 226.5 s-1 for sulfite (25°C, 20 mM Tris acetate buffer, pH 6.5, mutant H57A); 238.8 s-1 for sulfite (25°C, 20 mM Tris acetate buffer, pH 6.0, mutant H57A); 293.4 s-1 for sulfite (25°C, 20 mM Tris acetate buffer, pH 7.5, wild-type enzyme); 345.3 s-1 for sulfite (25°C, 20 mM Tris acetate buffer, pH 8.0, wild-type enzyme); 410 s-1 for sulfite (25°C, 20 mM Tris acetate buffer, pH 8.5, wild-type enzyme); 431 s-1 for sulfite (25°C, 20 mM Tris acetate buffer, pH 9.5, wild-type enzyme); 519 s-1 for sulfite (25°C, 20 mM Tris acetate buffer, pH 9.0, wild-type enzyme)
kcat/KM: 2.84 mM-1 s-1 for sulfite (25°C, 20 mM Tris acetate buffer, pH 10.0, mutant Y236F); 8.98 mM-1 s-1 for sulfite (25°C, 20 mM Tris acetate buffer, pH 7.9, mutant R55M); 11.6 mM-1 s-1 for sulfite (25°C, 20 mM Tris acetate buffer, pH 9.5, mutant Y236F); 18.9 mM-1 s-1 for sulfite (25°C, 20 mM Tris acetate buffer, pH 7.5, mutant R55M); 34 mM-1 s-1 for sulfite (25°C, 20 mM Tris acetate buffer, pH 7.0, mutant R55M); 54.5 mM-1 s-1 for sulfite (25°C, 20 mM Tris acetate buffer, pH 9.0, mutant Y236F); 58.9 mM-1 s-1 for sulfite (25°C, 20 mM Tris acetate buffer, pH 6.2, mutant R55M); 67.7 mM-1 s-1 for sulfite (25°C, 20 mM Tris acetate buffer, pH 10.0, wild-type enzyme); 86.8 mM-1 s-1 for sulfite (25°C, 20 mM Tris acetate buffer, pH 5.8, mutant R55M); 122 mM-1 s-1 for sulfite (25°C, 20 mM Tris acetate buffer, pH 9.5, mutant H57A); 132 mM-1 s-1 for sulfite (25°C, 20 mM Tris acetate buffer, pH 9.0, mutant H57A); 173 mM-1 s-1 for sulfite (25°C, 20 mM Tris acetate buffer, pH 8.5, mutant Y236F); 251 mM-1 s-1 for sulfite (25°C, 20 mM Tris acetate buffer, pH 9.5, wild-type enzyme); 358 mM-1 s-1 for sulfite (25°C, 20 mM Tris acetate buffer, pH 6.0, mutant H57A); 461 mM-1 s-1 for sulfite (25°C, 20 mM Tris acetate buffer, pH 8.0, mutant Y236F); 492 mM-1 s-1 for sulfite (25°C, 20 mM Tris acetate buffer, pH 8.5, mutant H57A); 782 mM-1 s-1 for sulfite (25°C, 20 mM Tris acetate buffer, pH 6.5, mutant H57A); 799 mM-1 s-1 for sulfite (25°C, 20 mM Tris acetate buffer, pH 8.0, mutant H57A); 1010 mM-1 s-1 for sulfite (25°C, 20 mM Tris acetate buffer, pH 7.5, mutant H57A); 1130 mM-1 s-1 for sulfite (25°C, 20 mM Tris acetate buffer, pH 7.0, mutant H57A); 1140 mM-1 s-1 for sulfite (25°C, 20 mM Tris acetate buffer, pH 7.5, mutant Y236F); 1500 mM-1 s-1 for sulfite (25°C, 20 mM Tris acetate buffer, pH 9.0, wild-type enzyme); 1970 mM-1 s-1 for sulfite (25°C, 20 mM Tris acetate buffer, pH 7.0, mutant Y236F); 3930 mM-1 s-1 for sulfite (25°C, 20 mM Tris acetate buffer, pH 6.6, mutant R55M); 4880 mM-1 s-1 for sulfite (25°C, 20 mM Tris acetate buffer, pH 8.5, wild-type enzyme); 5600 mM-1 s-1 for sulfite (25°C, 20 mM Tris acetate buffer, pH 6.5, mutant Y236F); 8420 mM-1 s-1 for sulfite (25°C, 20 mM Tris acetate buffer, pH 6.0, mutant Y236F); 15300 mM-1 s-1 for sulfite (25°C, 20 mM Tris acetate buffer, pH 8.0, wild-type enzyme); 40300 mM-1 s-1 for sulfite (25°C, 20 mM Tris acetate buffer, pH 7.5, wild-type enzyme); 42700 mM-1 s-1 for sulfite (25°C, 20 mM Tris acetate buffer, pH 7.0, wild-type enzyme); 75500 mM-1 s-1 for sulfite (25°C, 20 mM Tris acetate buffer, pH 6.5, wild-type enzyme); 106000 mM-1 s-1 for sulfite (25°C, 20 mM Tris acetate buffer, pH 6.0, wild-type enzyme)
Variants: H57A (mutant with reduced activity, Tyr-236 and His-57 are necessary to stabilize Arg-55 in a position for optimal hydrogen bonding to the heme 6-propionate); R55M (mutant with reduced activity, R-55 is an important position close to the substrate binding site, where it makes hydrogen bonds to the equatorial oxo ligand of the molybdenum, to Gln-33, and a nearby water molecule. It also forms a salt bridge, comprising two hydrogen bonds, with propionate-6 of the heme moiety of the cytochrome subunit); Y236F (mutant with reduced activity, Tyr-236 and His-57 are necessary to stabilize Arg-55 in a position for optimal hydrogen bonding to the heme 6-propionate)
pH optimum: 9
pH range: 8-10 (less than 50% of maximal activity above and below)
Crystal structure: crystal structure
Names used: SDH

Rapson, T.D.; Kappler, U.; Hanson, G.R.; Bernhardt, P.V. Short circuiting a sulfite oxidising enzyme with direct electrochemistry: active site substitutions and their effect on catalysis and electron transfer (2011), Biochim. Biophys. Acta, 1807, 108-118.
Organisms: Starkeya novella
Variants: H57A (heme potential is lowered from ca. 240 mV in wild-type to ca. 200 mV, the molybdenum redox potential is not affected. The catalytic potential is pH-independent); R55K (heme potential is similar to wild-type, the molybdenum redox potential is not affected. Wild-type and mutant show pH dependence of the electrochemical catalytic halfwave potential); R55M (heme potential is lowered from ca. 240 mV in wild-type to ca. 200 mV, the molybdenum redox potential is not affected. The catalytic potential is pH-independent); R55Q (heme potential is lowered from ca. 240 mV in wild-type to ca. 200 mV, the molybdenum redox potential is not affected)
Cloning: expression in Rhodobacter capsulatus

Ogawa, T.; Furusawa, T.; Shiga, M.; Seo, D.; Sakurai, H.; Inoue, K. Biochemical studies of a soxF-encoded monomeric flavoprotein purified from the green sulfur bacterium Chlorobaculum tepidum that stimulates in vitro thiosulfate oxidation (2010), Biosci. Biotechnol. Biochem., 74, 771-780.
Organisms: Chlorobaculum tepidum
Protein: fccB-1 (Q8KDN1)
Substrates and products: sulfite + 2 ferricytochrome c + H2O -> sulfate + 2 ferrocytochrome c + 2 H+ (in the absence of the core thiosulfate oxidizing multi-enzyme system, enzyme catalyzes sulfide-dependent reduction of Chlorobaculum tepidum cytochrome c-554)
Cofactors: FAD (enzyme covalently binds one FAD)
KM: 2.1 mM for ferricytochrome c (pH 7.8, 25°C)
Function: physiological function (enzyme enhances the thiosulfate oxidation activity of the core thiosulfate oxidizing multi-enzyme system TOMES with various cytochromes as electron acceptors, enzyme mediates electron transfer between the components of core TOMES and externally added cytochromes)
Subunits: monomer (1 * 42000, SDS-PAGE, 1 * 43770, MALDI-TOF)
Molecular weight: 42000 Da (1 * 42000, SDS-PAGE, 1 * 43770, MALDI-TOF); 43770 Da (1 * 42000, SDS-PAGE, 1 * 43770, MALDI-TOF); 48000 Da (gel filtration)
pH optimum: 8.5
Purification: protein is yellow in colour
Names used: CT1015; SoxF

Kalimuthu, P.; Kappler, U.; Bernhardt, P.V. Catalytic voltammetry of the molybdoenzyme sulfite dehydrogenase from Sinorhizobium meliloti (2014), J. Phys. Chem. B, 118, 7091-7099 .
Organisms: Sinorhizobium meliloti
Reaction and mechanism: sulfite + 2 ferricytochrome c + H2O = sulfate + 2 ferrocytochrome c + 2 H+ (mechanism of electrochemically mediated, enzyme SorT-catalyzed sulfite oxidation)
Natural substrates and products: sulfite + 2 ferricytochrome c + H2O -> sulfate + 2 ferrocytochrome c + 2 H+
Substrates and products: favorable protein-protein interactions between SorT and c-type cytochrome SorU, i.e. Smc04048, lead to productive electron transfer and catalytic activity. No activity with ferrous horse heart cytochrome c, and no activity with O2 as an sulfite oxidase; sulfite + 2 ferrocene methanol + H2O -> sulfate + 2 reduced ferrocene methanol + 2 H+
Cofactors: cytochrome c (c-type cytochrome SorU, i.e. Smc04048); ferrocene methanol (in its oxidized ferrocenium form) is utilized as an artificial electron acceptor for the catalytic SorT sulfite oxidation reaction
Metals and ions: Mo4+ (molybdenum enzyme. Sulfite oxidizing enzymes (regardless of origin) share a common active site comprising a dioxido-MoVI moiety chelated by a molybdopterin dithiolene ligand in addition to a cysteinyl S-donor. The equatorial oxido ligand is the one transferred to sulfite during its 2-electron O-atom transfer reaction); the enzyme bears no heme cofactor
Specific activity: 7.4 µmol/min/mg (pH 8.0, 22°C, with horse heart cytochrome c); 33.4 µmol/min/mg (pH 8.0, 22°C, with SorU); 470 µmol/min/mg (pH 8.0, 22°C, with ferricyanide)
Localisation: periplasm
Subunits: homodimer
Molecular weight: 78000 Da
pH optimum: the lack of a plateau prevents the determination of a genuine pH optimum, an apparently linear decrease in activity as a function of pH is not interpretable by standard models of pH-dependent enzyme activity which predict sigmoidal or bell-shaped profiles; 8 (assay at)
pH range: 6-11 (the greatest loss in activity occurs while the enzyme is at pH 10, while in the range above pH 6 and below pH 9 there is no significant variation, inactivation at pH 11.0)
Temperature optimum: 22 °C (assay at room temperature)
pH stability: 11 (irreversible time-dependent loss of catalytic activity)
Thermal stability: 22 °C (20 min, inactivation)
Names used: SorT

Kalimuthu, P.; Hsiao, J.; Nair, R.; Kappler, U.; Bernhardt, P. Bioelectrocatalysis of sulfite dehydrogenase from Sinorhizobium meliloti with its physiological cytochrome electron partner (2017), ChemElectroChem, 4, 3163-3170 .
Organisms: Sinorhizobium meliloti
Protein: SMc04049 (Q92M24)
Natural substrates and products: sulfite + 2 ferricytochrome c + H2O -> sulfate + 2 ferrocytochrome c + 2 H+
Cofactors: cytochrome c
Metals and ions: Molybdenum (dependent on)
Variants: R78K (the active site mutant is catalytically competent in sulfite oxidation activity); R78M (the active site mutant is catalytically competent in sulfite oxidation activity); R78Q (the active site mutant is catalytically competent in sulfite oxidation activity)
Names used: Mo-dependent sulfite dehydrogenase; SorT

Calisto, F.; Pereira, M.M. The ion-translocating NrfD-like subunit of energy-transducing membrane complexes (2021), Front. Chem., 9, 663706 .
Organisms: Wolinella succinogenes
Natural substrates and products: sulfite + 2 ferricytochrome c + H2O -> sulfate + 2 ferrocytochrome c + 2 H+
Cofactors: cytochrome c; heme
Localisation: membrane
Names used: MccACD; multiheme cytochrome c sulfite reductase

Brockman, K.L.; Shirodkar, S.; Croft, T.J.; Banerjee, R.; Saffarini, D.A. Regulation and maturation of the Shewanella oneidensis sulfite reductase SirA (2020), Sci. Rep., 10, 953 .
Organisms: Shewanella oneidensis
Natural substrates and products: sulfite + 2 ferricytochrome c + H2O -> sulfate + 2 ferrocytochrome c + 2 H+
Cofactors: cytochrome c; heme (octaheme)
Subunits: x * 72000, SDS-PAGE
Stability: maturation of enzyme requires the combined function of the two apocytochrome c chaperones CcmI and SirG
Names used: SiRA